Olfr845 (MGI:MGI:3030679)
Organism: Mus musculus
Type: Gene Ontology causal activity model

Annotated activities:
- Or7g27 acts causally upstream of or within sensory perception of smell [PMID 14611657]
- Or7g27 acts causally upstream of or within G protein-coupled receptor signaling pathway [PMID 14611657]
- Or7g27 has olfactory receptor activity [PMID 14611657]
Other statements:
- Or7g27 (located in membrane) [PMID 14611657]